Organism: Homo sapiens

Steps in order:

Step 1: Binding
Equation: IL-5R alpha [integral component of plasma membrane] + IL-5 [extracellular] + common beta [integral component of plasma membrane] → IL-5:JAK2:IL-5R:JAK1 [plasma membrane]
Where:
  IL-5R alpha: any of IL5RA
  IL-5: any of IL5
  common beta: any of CSF2RB
  IL-5:JAK2:IL-5R:JAK1 = complex of JAK2:IL-5R:JAK1 {form 2}, IL-5
  JAK2:IL-5R:JAK1 {form 2} = complex of JAK2, IL-5R {form 3}, JAK1
  JAK2: any of JAK2
  IL-5R {form 3} = complex of common beta, IL-5R alpha
  JAK1: any of JAK1
Evidence (PubMed): 9516124, 14564341, 10881331, 9720754
Leads to: step 2

Step 2: Autophosphorylation
Equation: JAK2 + JAK1 → JAK1_p {phosphorylated} + JAK2_p {phosphorylated}
Location: extrinsic component of cytoplasmic side of plasma membrane
Where:
  JAK1_p: any of JAK1
  JAK2_p: any of JAK2
Evidence (PubMed): 14564341, 10881331, 9720754
Leads to: step 3

Step 3: Phosphorylation reaction
Equation: common beta → common beta_p {phosphorylated at 866, phosphorylated at 806, phosphorylated at 750, phosphorylated at 695, phosphorylated at 612, phosphorylated at 577}
Location: integral component of plasma membrane
Catalysed by: JAK2_p {phosphorylated} [extrinsic component of cytoplasmic side of plasma membrane]
Where:
  common beta_p: any of CSF2RB
Evidence (PubMed): 14564341, 10881331, 17227823
Leads to: step 10, step 16, step 4

Step 4: Binding
Equation: STAT5 [cytosol] + common beta_p {phosphorylated at 866, phosphorylated at 806, phosphorylated at 750, phosphorylated at 695, phosphorylated at 612, phosphorylated at 577} [integral component of plasma membrane] → JAK2:IL-5R:JAK1:STAT5 {form 2} [plasma membrane]
Where:
  STAT5: any of STAT5B, STAT5A
  JAK2:IL-5R:JAK1:STAT5 {form 2} = complex of JAK2_p {phosphorylated}, IL-5R {form 7}, STAT5, JAK1_p {phosphorylated}
  IL-5R {form 7} = complex of IL-5R alpha, common beta_p {phosphorylated at 695, phosphorylated at 612, phosphorylated at 577, phosphorylated at 866, phosphorylated at 806, phosphorylated at 750}
Evidence (PubMed): 14564341, 10881331
Leads to: step 5

Step 5: Phosphorylation
Equation: STAT5 → STAT5_p {phosphorylated}
Location: extrinsic component of cytoplasmic side of plasma membrane
Catalysed by: JAK2_p {phosphorylated}
Where:
  STAT5_p: any of STAT5B, STAT5A
Evidence (PubMed): 14564341, 10881331
Leads to: step 6

Step 6: Dissociation
Equation: JAK2:IL-5R:JAK1:STAT5 {form 1} [plasma membrane] → STAT5_p {phosphorylated} [cytosol] + JAK2:IL-5R:JAK1 {form 1} [plasma membrane]
Where:
  JAK2:IL-5R:JAK1:STAT5 {form 1} = complex of JAK2_p {phosphorylated}, JAK1_p {phosphorylated}, IL-5R {form 1}, STAT5_p {phosphorylated}
  IL-5R {form 1} = complex of IL-5R alpha, common beta_p {phosphorylated at 866, phosphorylated at 806, phosphorylated at 750, phosphorylated at 695, phosphorylated at 612, phosphorylated at 577}
  JAK2:IL-5R:JAK1 {form 1} = complex of JAK2_p {phosphorylated}, JAK1_p {phosphorylated}, IL-5R {form 1}
Evidence (PubMed): 10881331, 14564341
Leads to: step 7

Step 7: Binding
Equation: STAT5_p {phosphorylated} + STAT5_p {phosphorylated} → STAT5 homodimer
Location: cytosol
Where:
  STAT5 homodimer = complex of STAT5_p {phosphorylated}, STAT5_p {phosphorylated}
Evidence (PubMed): 16868550, 14564341, 15125881, 10379911, 15996891
Leads to: step 8

Step 8: Translocation
Equation: STAT5 homodimer [cytosol] → STAT5 homodimer [nucleus]
Evidence (PubMed): 14564341, 15996891, 10379911, 16868550, 15125881, 15561601
Leads to: step 9

Step 9: Binding
Equation: STAT5 homodimer [nucleus] + GAS (IGS_0000018) (DNA) [chromatin] → STAT5 homodimer:GAS [nucleus]
Where:
  STAT5 homodimer:GAS = complex of STAT5 homodimer, GAS (IGS_0000018) (DNA)
Evidence (PubMed): 15561601, 10379911

Step 10: Binding
Equation: STAT1 [cytosol] + common beta_p {phosphorylated at 866, phosphorylated at 806, phosphorylated at 750, phosphorylated at 695, phosphorylated at 612, phosphorylated at 577} [integral component of plasma membrane] → JAK2:IL-5R:JAK1:STAT1 {form 1} [plasma membrane]
Where:
  STAT1: any of STAT1
  JAK2:IL-5R:JAK1:STAT1 {form 1} = complex of IL-5R {form 6}, STAT1, JAK1_p {phosphorylated}, JAK2_p {phosphorylated}
  IL-5R {form 6} = complex of IL-5R alpha, common beta_p {phosphorylated at 750, phosphorylated at 695, phosphorylated at 612, phosphorylated at 577, phosphorylated at 866, phosphorylated at 806}
Evidence (PubMed): 14564341, 10881331
Leads to: step 11

Step 11: Phosphorylation
Equation: STAT1 → STAT1_p {phosphorylated}
Location: extrinsic component of cytoplasmic side of plasma membrane
Catalysed by: JAK2_p {phosphorylated}
Where:
  STAT1_p: any of STAT1
Evidence (PubMed): 14564341, 10881331
Leads to: step 12

Step 12: Dissociation
Equation: JAK2:IL-5R:JAK1:STAT1 {form 2} [plasma membrane] → STAT1_p {phosphorylated at 701} [cytosol] + JAK2:IL-5R:JAK1 {form 1} [plasma membrane]
Where:
  JAK2:IL-5R:JAK1:STAT1 {form 2} = complex of IL-5R {form 1}, STAT1_p {phosphorylated}, JAK1_p {phosphorylated}, JAK2_p {phosphorylated}
Evidence (PubMed): 10881331, 14564341
Leads to: step 13

Step 13: Binding
Equation: STAT1_p {phosphorylated at 701} + STAT1_p {phosphorylated at 701} → GAF
Location: cytosol
Where:
  GAF = complex of STAT1_p {phosphorylated at 701}, STAT1_p {phosphorylated at 701}
Evidence (PubMed): 12040185, 15561601
Leads to: step 14

Step 14: Translocation
Equation: GAF [cytosol] → GAF [nucleus]
Evidence (PubMed): 12040185
Leads to: step 15

Step 15: Binding
Equation: GAF [nucleus] + GAS (IGS_0000018) (DNA) [chromatin] → GAF:GAS [nucleus]
Where:
  GAF:GAS = complex of GAS (IGS_0000018) (DNA), GAF
Evidence (PubMed): 12040185

Step 16: Binding
Equation: Shc [cytosol] + common beta_p {phosphorylated at 866, phosphorylated at 806, phosphorylated at 750, phosphorylated at 695, phosphorylated at 612, phosphorylated at 577} [integral component of plasma membrane] → JAK2:IL-5R:JAK1:Shc {form 1} [plasma membrane]
Where:
  Shc: any of SHC3, SHC1, SHC2
  JAK2:IL-5R:JAK1:Shc {form 1} = complex of JAK1_p {phosphorylated}, IL-5R {form 4}, JAK2_p {phosphorylated}, Shc
  IL-5R {form 4} = complex of IL-5R alpha, common beta_p {phosphorylated at 806, phosphorylated at 866, phosphorylated at 750, phosphorylated at 695, phosphorylated at 612, phosphorylated at 577}
Evidence (PubMed): 14564341
Leads to: step 17

Step 17: Phosphorylation reaction
Equation: Shc → Shc_p {phosphorylated}
Location: extrinsic component of cytoplasmic side of plasma membrane
Catalysed by: JAK2_p {phosphorylated}
Where:
  Shc_p: any of SHC3, SHC1, SHC2
Evidence (PubMed): 14564341

Genes (12): CSF2RB, IGS_0000018, IL5, IL5RA, JAK1, JAK2, SHC1, SHC2, SHC3, STAT1, STAT5A, STAT5B

Pathway: IL-5 signaling pathway(JAK1 JAK2 STAT1 STAT5) ( IL-5 signaling(JAK1 JAK2 STAT1 STAT5) )
INOH (Pathway Commons 12) MI0028382

Evidence (PubMed): 14564341, 10881331